# neurogenin 2
KEGG ortholog K09082
Symbol: NEUROG2

Functional classification:
KEGG Orthology (KO) > Brite Hierarchies > Protein families: genetic information processing > Transcription factors
Transcription factors > Eukaryotic type > Basic helix-loop-helix (bHLH) > Tal/Twist/Atonal/Hen, Atonal

Genes in model organisms:
Homo sapiens (human): NEUROG2
Mus musculus (house mouse): Neurog2
Rattus norvegicus (rat): Neurog2

References:
Sommer L et al. neurogenins, a novel family of atonal-related bHLH transcription factors, are putative mammalian neuronal determination genes that reveal progenitor cell heterogeneity in the developing CNS and PNS. Mol Cell Neurosci 8:221-41 (1996) PMID:9000438
Lin CH et al. Regulation of neuroD2 expression in mouse brain. Dev Biol 265:234-45 (2004) doi:10.1016/j.ydbio.2003.08.027
